UTP:beta-L-arabinose-1-phosphate uridylyltransferase
KEGG reaction R03077

Equation:
UTP + beta-L-Arabinose 1-phosphate <=> Diphosphate + UDP-L-arabinose

Compounds:
  Diphosphate (C00013, H4P2O7)
  UTP (C00075, C9H15N2O15P3)
  UDP-L-arabinose (C00935, C14H22N2O16P2)
  beta-L-Arabinose 1-phosphate (C03906, C5H11O8P)

Substrate-product pairs:
  UDP-L-arabinose / beta-L-Arabinose 1-phosphate (RC00002)

Pathways:
  Amino sugar and nucleotide sugar metabolism (map00520)
  Metabolic pathways (map01100)
  Biosynthesis of nucleotide sugars (map01250)

Modules:
  UDP-L-Ara biosynthesis, L-Ala => UDP-L-Ala (M00998)

Enzymes:
  UTP-monosaccharide-1-phosphate uridylyltransferase (EC 2.7.7.64)

Orthologs:
  UDP-sugar pyrophosphorylase (USP, K12447): Arabidopsis USP
